# Maged1
Organism: Mus musculus
Protein name: Melanoma-associated antigen D1

Ligands in cell-cell communication lists:
Ngf (Beta-nerve growth factor): listed by Cain 2020, LIANA mouse consensus, OmniPath ligrecextra, Skelly 2018; PMID 32196115